MNXR205511: reaction in the MetaNetX namespace

Reaction: 9 NADH + 10 acetyl-CoA + 6 FADH2 + 21 H(+) = 6 FAD + (5Z,8Z,11Z)-eicosatrienoyl-CoA + 9 CoA + 9 NAD(+) + 9 H2O
Mass and charge balanced.
Compounds:
- NADH (MNXM10; chebi:57945), C21H27N7O14P2, charge -2, SMILES NC(=O)C1=CN([C@@H]2O[C@H](COP(=O)([O-])OP(=O)([O-])OC[C@H]3O[C@@H](N4C=NC5=C4N=CN=C5N)[C@H](O)[C@@H]3O)[C@@H](O)[C@H]2O)C=CC1
- acetyl-CoA (MNXM1104266; chebi:57288), C23H34N7O17P3S, charge -4, SMILES CC(=O)SCCNC(=O)CCNC(=O)[C@H](O)C(C)(C)COP(=O)([O-])OP(=O)([O-])OC[C@H]1O[C@@H](N2C=NC3=C2N=CN=C3N)[C@H](O)[C@@H]1OP(=O)([O-])[O-]
- FADH2 (MNXM1105762; chebi:58307), C27H33N9O15P2, charge -2, SMILES CC1=CC2=C(C=C1C)N(C[C@H](O)[C@H](O)[C@H](O)COP(=O)([O-])OP(=O)([O-])OC[C@H]1O[C@@H](N3C=NC4=C3N=CN=C4N)[C@H](O)[C@@H]1O)C1=C(N2)C(=O)NC(=O)N1
- H(+) (MNXM1; mnx:PROTON), H, charge 1, SMILES [H+]
- FAD (MNXM1364149; chebi:57692), C27H33N9O15P2, charge 0, SMILES CC1=CC2=C(C=C1C)N(C[C@H](O)[C@H](O)[C@H](O)COP(=O)(O)OP(=O)(O)OC[C@H]1O[C@@H](N3C=NC4=C3N=CN=C4N)[C@H](O)[C@@H]1O)C1=NC(=O)NC(=O)C1=N2
- (5Z,8Z,11Z)-eicosatrienoyl-CoA (MNXM1371778; chebi:234423), C41H64N7O17P3S, charge -4, SMILES CCCCCCCC/C=C\C/C=C\C/C=C\CCCC(=O)SCCNC(=O)CCNC(=O)[C@H](O)C(C)(C)COP(=O)([O-])OP(=O)([O-])OC[C@H]1O[C@@H](N2C=NC3=C2N=CN=C3N)[C@H](O)[C@@H]1OP(=O)([O-])[O-]
- CoA (MNXM727276; chebi:57287), C21H32N7O16P3S, charge -4, SMILES CC(C)(COP(=O)([O-])OP(=O)([O-])OC[C@H]1O[C@@H](N2C=NC3=C2N=CN=C3N)[C@H](O)[C@@H]1OP(=O)([O-])[O-])[C@@H](O)C(=O)NCCC(=O)NCCS
- NAD(+) (MNXM8; chebi:57540), C21H26N7O14P2, charge -1, SMILES NC(=O)C1=CC=C[N+]([C@@H]2O[C@H](COP(=O)([O-])OP(=O)([O-])OC[C@H]3O[C@@H](N4C=NC5=C4N=CN=C5N)[C@H](O)[C@@H]3O)[C@@H](O)[C@H]2O)=C1
- H2O (WATER; mnx:WATER), H2O, charge 0, SMILES [H]O[H]

The same reaction in each source database:
- VMH HMR_3414: 9 Water + 9 Nicotinamide adenine dinucleotide + 9 Coenzyme A + 6 Flavin adenine dinucleotide oxidized + 5Z,8Z,11Z-Eicosatrienoyl Coenzyme A => 9 h + 9 Nicotinamide adenine dinucleotide - reduced + 10 Acetyl-CoA + 6 Flavin adenine dinucleotide reduced
